TSSK4 (testis-specific serine kinase 4)
Signalling relations curated in SPIKE. Organism: Homo sapiens.

- Upstream: ATM regulates (effect not stated) TSSK4 by phosphorylation [Matsuoka 2007, PMID 17525332]
- Interacts with: CREB1 (Y2H) [PMID 17145710]